One subsystem of iETEC_1333, a genome-scale metabolic model of Escherichia coli ETEC H10407: 140 reactions and 77 genes.

reaction | equation | compartment | EC | gene rule | PMID
2',3'-cyclic-nucleotide phosphodiesterase (UMP) (periplasm) | 2',3'-Cyclic UMP + H2O -> 3 UMP + H+ | periplasm | 3.1.4.16 | ETEC_4566 | -
3'-nucleotidase (UMP) (periplasm) | 3 UMP + H2O -> Phosphate + Uridine | periplasm | 3.1.3.6 | ETEC_4566 | -
2',3'-cyclic-nucleotide phosphodiesterase (CMP) (periplasm) | 2',3'-Cyclic CMP + H2O -> 3 CMP + H+ | periplasm | 3.1.4.16 | ETEC_4566 | -
3'-nucleotidase (CMP) (periplasm) | 3 CMP + H2O -> Cytidine + Phosphate | periplasm | 3.1.3.6 | ETEC_4566 | -
2',3'-cyclic-nucleotide phosphodiesterase (AMP) (periplasm) | 2',3'-Cyclic AMP + H2O -> 3 AMP + H+ | periplasm | 3.1.4.16 | ETEC_4566 | -
3'-nucleotidase (AMP) (periplasm) | 3 AMP + H2O -> Adenosine + Phosphate | periplasm | 3.1.3.6 | ETEC_4566 | -
2',3'-cyclic-nucleotide phosphodiesterase (GMP) (periplasm) | 2',3'-Cyclic GMP + H2O -> Guanosine 3 phosphate + H+ | periplasm | 3.1.4.16 | ETEC_4566 | -
3'-nucleotidase (GMP) (periplasm) | Guanosine 3 phosphate + H2O -> Guanosine + Phosphate | periplasm | 3.1.3.6 | ETEC_4566 | -
Adenylate cyclase | ATP -> CAMP + Diphosphate | cytosol | 4.6.1.1 | ETEC_4085 | -
3',5'-cyclic-nucleotide phosphodiesterase | CAMP + H2O -> AMP + H+ | cytosol | 3.1.4.53, 3.1.4.17 | ETEC_1559 | -
ADPribose diphosphatase | ADPribose + H2O -> AMP + 2 H+ + Alpha-D-Ribose 5-phosphate | cytosol | 3.6.1.13 | ETEC_3647 or ETEC_3306 | -
Adenylate kinase | AMP + ATP <-> 2 ADP | cytosol | 2.7.4.3 | ETEC_0526 | -
Adentylate kinase (GTP) | AMP + GTP <-> ADP + GDP | cytosol | 2.7.4.10, 2.7.4.4 | ETEC_0526 | -
AMP nucleosidase | AMP + H2O -> Adenine + Alpha-D-Ribose 5-phosphate | cytosol | 3.2.2.4 | ETEC_2095 | -
Adenine phosphoribosyltransferase | Adenine + 5-Phospho-alpha-D-ribose 1-diphosphate -> AMP + Diphosphate | cytosol | 2.4.2.8, 2.4.2.7 | ETEC_0521 | -
Adenine deaminase | Adenine + H2O + H+ -> Hypoxanthine + Ammonium | cytosol | 3.5.4.2 | ETEC_3959 | -
Hypoxanthine dehydrogenase | H2O + Hypoxanthine + NAD+ -> H+ + NADH + Xanthine | cytosol | 1.17.1.4 | ETEC_3060 and ETEC_3061 and ETEC_3062 | -
Purine-nucleoside phosphorylase (Xanthosine) | Phosphate + Xanthosine <-> Alpha-D-Ribose 1-phosphate + Xanthine | cytosol | 2.4.2.1, 2.4.2.- | ETEC_2519 | -
Purine-nucleoside phosphorylase (Adenosine) | Adenosine + Phosphate <-> Adenine + Alpha-D-Ribose 1-phosphate | cytosol | 2.4.2.1 | ETEC_4740 | -
Purine-nucleoside phosphorylase (Deoxyadenosine) | Deoxyadenosine + Phosphate <-> 2-Deoxy-D-ribose 1-phosphate + Adenine | cytosol | 2.4.2.1 | ETEC_4740 | -
Deoxyuridine phosphorylase | Deoxyuridine + Phosphate <-> 2-Deoxy-D-ribose 1-phosphate + Uracil | cytosol | 2.4.2.3, 2.4.2.1, 2.4.2.4, 2.4.2.2 | ETEC_4738 or ETEC_4740 | -
Purine-nucleoside phosphorylase (Deoxyguanosine) | Deoxyguanosine + Phosphate <-> 2-Deoxy-D-ribose 1-phosphate + Guanine | cytosol | 2.4.2.1, 2.4.2.4 | ETEC_2519 or ETEC_4740 | -
Purine-nucleoside phosphorylase (Deoxyinosine) | Deoxyinosine + Phosphate <-> 2-Deoxy-D-ribose 1-phosphate + Hypoxanthine | cytosol | 2.4.2.1, 2.4.2.4 | ETEC_2519 or ETEC_4740 | -
Thymidine phosphorylase | Phosphate + Thymidine <-> 2-Deoxy-D-ribose 1-phosphate + Thymine | cytosol | 2.4.2.4, 2.4.2.2 | ETEC_4738 | -
Hypoxanthine phosphoribosyltransferase (Hypoxanthine) | Hypoxanthine + 5-Phospho-alpha-D-ribose 1-diphosphate -> IMP + Diphosphate | cytosol | 2.4.2.8 | ETEC_0261 or ETEC_0121 | -
5'-nucleotidase (IMP) | H2O + IMP -> Inosine + Phosphate | cytosol | 3.1.3.5, 3.1.3.99 | ETEC_2935 | -
Inosine hydrolase | H2O + Inosine -> Hypoxanthine + D-Ribose | cytosol | 3.2.2.8, 3.2.2.2, 3.2.2.1 | ETEC_0030 | -
Purine-nucleoside phosphorylase (Inosine) | Inosine + Phosphate <-> Hypoxanthine + Alpha-D-Ribose 1-phosphate | cytosol | 2.4.2.15, 2.4.2.1 | ETEC_2519 or ETEC_4740 | -
Purine-nucleoside phosphorylase (Guanosine) | Guanosine + Phosphate <-> Guanine + Alpha-D-Ribose 1-phosphate | cytosol | 2.4.2.15, 2.4.2.1 | ETEC_2519 or ETEC_4740 | -
Guanine deaminase | Guanine + H2O + H+ -> Ammonium + Xanthine | cytosol | 3.5.4.3 | ETEC_3077 | -
Xanthine dehydrogenase | H2O + NAD+ + Xanthine -> H+ + NADH + Urate | cytosol | 1.17.1.4 | ETEC_3060 and ETEC_3061 and ETEC_3062 | -
Xanthine phosphoribosyltransferase | 5-Phospho-alpha-D-ribose 1-diphosphate + Xanthine -> Diphosphate + Xanthosine 5'-phosphate | cytosol | 2.4.2.8, 2.4.2.22 | ETEC_0261 | -
5'-nucleotidase (XMP) | H2O + Xanthosine 5'-phosphate -> Phosphate + Xanthosine | cytosol | 3.1.3.5 | ETEC_2935 | -
Xanthosine hydrolase | H2O + Xanthosine -> D-Ribose + Xanthine | cytosol | 3.2.2.1 | ETEC_0030 | -
Guanine phosphoribosyltransferase | Guanine + 5-Phospho-alpha-D-ribose 1-diphosphate -> GMP + Diphosphate | cytosol | 2.4.2.8, 2.4.2.7, 2.4.2.22 | ETEC_0261 or ETEC_0121 | -
Guanylate kinase (GMP:ATP) | ATP + GMP <-> ADP + GDP | cytosol | 2.7.4.8 | ETEC_3889 | -
5'-nucleotidase (GMP) | GMP + H2O -> Guanosine + Phosphate | cytosol | 3.1.3.5 | ETEC_2935 | -
Guanosine kinase | ATP + Guanosine -> ADP + GMP + H+ | cytosol | 2.7.1.73 | ETEC_0529 | -
Pyrimidine-nucleoside phosphorylase (uracil) | Phosphate + Uridine <-> Alpha-D-Ribose 1-phosphate + Uracil | cytosol | 2.4.2.3, 2.4.2.2 | ETEC_4108 | -
Dihydrouracil dehydrogenase (NAD) | 5,6-dihydrouracil + NAD+ <-> H+ + NADH + Uracil | cytosol | 1.3.1.1 | ETEC_2282 and ETEC_2281 | -
Pyrimidine oxygenase | H+ + NADH + O2 + Uracil -> NAD+ + Ureidoacrylate peracid | cytosol | - | ETEC_1081 and ETEC_1076 | -
Peroxyureidoacrylate hydrolase | H2O + Ureidoacrylate peracid -> Carbamate + H+ + Peroxyaminoacrylate | cytosol | 3.5.1.110 | rutB | -
Carbamate deaminase | Carbamate + 2 H+ -> CO2 + Ammonium | cytosol | 4.2.1.104, 3.5.1.110 | none (spontaneous) | -
Peroxyaminoacrylate reductase | NADH + Peroxyaminoacrylate -> 3-Aminoacrylate + H2O + NAD+ | cytosol | - | ETEC_1079 | -
3-aminoacrylate hydrolase | 3-Aminoacrylate + H2O + H+ -> Malonate semialdehyde + Ammonium | cytosol | 3.5.1.- | ETEC_1078 | -
Malonic semialdehyde reductase | H+ + Malonate semialdehyde + NADPH -> 3-Hydroxypropanoate + NADP+ | cytosol | 1.1.1.298, 1.1.1.- | ETEC_1077 or ETEC_1609 | -
Uracil phosphoribosyltransferase | 5-Phospho-alpha-D-ribose 1-diphosphate + Uracil -> Diphosphate + UMP | cytosol | 2.4.2.9 | ETEC_2603 | -
5'-nucleotidase (UMP) | H2O + UMP -> Phosphate + Uridine | cytosol | 3.1.3.5 | ETEC_2935 or ETEC_4674 | -
Uridine kinase (GTP:Uridine) | GTP + Uridine -> GDP + H+ + UMP | cytosol | 2.7.1.48 | ETEC_2209 | -
UMP kinase | ATP + UMP <-> ADP + UDP | cytosol | 2.7.4.4, 2.7.4.22, 2.7.4.14 | ETEC_0978 or ETEC_0166 | -
Insosine kinase | ATP + Inosine -> ADP + H+ + IMP | cytosol | 2.7.1.73 | ETEC_0529 | -
ATP amine hydrolysis (spontaneous) | ATP + H2O + H+ -> ITP + Ammonium | cytosol | 3.5.4.17, 3.5.4.18 | none (spontaneous) | -
Adentylate kinase (ITP) | AMP + ITP <-> ADP + IDP | cytosol | - | ETEC_0526 | -
Nucleoside-triphosphatase (ITP) | H2O + ITP -> H+ + IDP + Phosphate | cytosol | 3.6.1.5 | ETEC_4510 or ETEC_4749 | -
Nucleoside triphosphate pyrophosphorylase (itp) | H2O + ITP -> H+ + IMP + Diphosphate | cytosol | 3.6.1.8, 3.6.1.-, 3.6.1.9 | ETEC_3144 | -
Ap4A synthetase | 2 ATP + H+ -> P1,P4-Bis(5'-adenosyl) tetraphosphate + Diphosphate | cytosol | 2.7.7 | ETEC_3083 | -
Ap4A hydrolase | P1,P4-Bis(5'-adenosyl) tetraphosphate + H2O -> 2 ADP + 2 H+ | cytosol | 3.6.1.41 | ETEC_0049 | -
Ap5A hydrolase | P1,P5-Bis(5'-adenosyl) pentaphosphate + H2O -> ADP + ATP + 2 H+ | cytosol | 3.6.1.61 | ETEC_0049 | -
CMP nucleosidase | CMP + H2O -> Cytosine + Alpha-D-Ribose 5-phosphate | cytosol | 3.2.2.10 | - | -
Cytosine deaminase | Cytosine + H2O + H+ -> Ammonium + Uracil | cytosol | 3.5.4.1 | ETEC_0393 | -
Cytidylate kinase (CMP) | ATP + CMP <-> ADP + CDP | cytosol | 2.7.4.25, 2.7.4.14 | ETEC_0978 | -
Nucleoside-diphosphate kinase (ATP:CDP) | ATP + CDP <-> ADP + CTP | cytosol | 2.7.4.6 | ndk or ETEC_0526 | -
Nucleoside-triphosphatase (CTP) | CTP + H2O -> CDP + H+ + Phosphate | cytosol | 3.6.1.5, 3.6.1.15 | ETEC_4510 | -
Ribonucleoside-diphosphate reductase (CDP) | CDP + Reduced thioredoxin -> DCDP + H2O + Oxidized thioredoxin | cytosol | 1.17.4.1 | ((ETEC_2367 and ETEC_2368) and ETEC_4063) or ((ETEC_2367 and ETEC_2368) and ETEC_2795) | -
Cytidylate kinase (dCMP) | ATP + DCMP <-> ADP + DCDP | cytosol | 2.7.4.13, 2.7.4.14, 2.7.4.25 | ETEC_0978 | -
Nucleoside-diphosphate kinase (ATP:dCDP) | ATP + DCDP <-> ADP + DCTP | cytosol | 2.7.4.6 | ETEC_0526 or ndk | -
DCTP deaminase | DCTP + H2O + H+ -> DUTP + Ammonium | cytosol | 3.5.4.13 | ETEC_2208 | -
DUTP diphosphatase | DUTP + H2O -> DUMP + H+ + Diphosphate | cytosol | 3.6.1.-, 3.6.1.23, 3.6.1.9 | ETEC_3881 or ETEC_2385 | -
5'-nucleotidase (dUMP) | DUMP + H2O -> Deoxyuridine + Phosphate | cytosol | 3.1.3.5, 3.1.3.89 | ETEC_2426 or ETEC_2935 or ETEC_4674 | -
Deoxyuridine kinase (ATP:Deoxyuridine) | ATP + Deoxyuridine -> ADP + DUMP + H+ | cytosol | 2.7.1.145, 2.7.1.21 | ETEC_1342 | -
Thymidylate synthase | DUMP + 5,10-Methylenetetrahydrofolate -> 7,8-Dihydrofolate + DTMP | cytosol | 2.1.1.45 | ETEC_3014 | -
DTMP kinase | ATP + DTMP <-> ADP + DTDP | cytosol | 2.7.4.13, 2.7.4.12, 2.7.4.9 | ETEC_1163 | -
Nucleoside-diphosphate kinase (ATP:dTDP) | ATP + DTDP <-> ADP + DTTP | cytosol | 2.7.4.6 | ETEC_0526 or ndk | -
Nucleoside triphosphate pyrophosphorylase (dttp) | DTTP + H2O -> DTMP + H+ + Diphosphate | cytosol | 3.6.1.19, 3.6.1.9 | ETEC_2973 or ETEC_2385 | -
5'-nucleotidase (dTMP) | DTMP + H2O -> Phosphate + Thymidine | cytosol | 3.1.3.35, 3.1.3.89, 3.1.3.5 | ETEC_2426 or ETEC_2935 or ETEC_4674 | -
Thymidine kinase (ATP:thymidine) | ATP + Thymidine -> ADP + DTMP + H+ | cytosol | 2.7.1.145, 2.7.1.21 | ETEC_1342 | -
Uridylate kinase (dUMP) | ATP + DUMP <-> ADP + DUDP | cytosol | 2.7.4.13, 2.7.4.4, 2.7.4.9 | ETEC_0166 | -
Nucleoside-diphosphate kinase (ATP:dUDP) | ATP + DUDP <-> ADP + DUTP | cytosol | 2.7.4.6 | ndk or ETEC_0526 | -
Nucleoside triphosphate pyrophosphorylase (dctp) | DCTP + H2O -> DCMP + H+ + Diphosphate | cytosol | 3.6.1.9, 3.6.1.12, 3.6.1.65 | ETEC_2973 or ETEC_2385 or ETEC_1791 | -
5'-nucleotidase (dCMP) | DCMP + H2O -> Deoxycytidine + Phosphate | cytosol | 3.1.3.5, 3.1.3.89 | ETEC_2935 or ETEC_2426 | -
Deoxycytidine deaminase | Deoxycytidine + H2O + H+ -> Deoxyuridine + Ammonium | cytosol | 3.5.4.5 | ETEC_2278 | -
Ribonucleoside-diphosphate reductase (CDP) (glutaredoxin) | CDP + Glutaredoxin (reduced) -> DCDP + Glutaredoxin (oxidized) + H2O | cytosol | - | (ETEC_0916 and (ETEC_2872 and ETEC_2873)) or (ETEC_3853 and (ETEC_2872 and ETEC_2873)) or (ETEC_1689 and (ETEC_2872 and ETEC_2873)) or (ETEC_1129 and (ETEC_2872 and ETEC_2873)) | -
Nucleoside triphosphate pyrophosphorylase (ctp) | CTP + H2O -> CMP + H+ + Diphosphate | cytosol | 3.6.1.8, 3.6.1.9, 3.6.1.65 | ETEC_1791 or ETEC_2973 | -
Ribonucleoside-triphosphate reductase (CTP) (flavodoxin) | CTP + 2 Flavodoxin reduced + 2 H+ -> DCTP + 2 Flavodoxin semi oxidized + H2O | cytosol | - | (ETEC_0701 and ETEC_4193 and ETEC_4586 and ETEC_4585) or (ETEC_3088 and ETEC_4193 and ETEC_4586 and ETEC_4585) or (ETEC_0701 and ETEC_4586) or (ETEC_3088 and ETEC_4586) | -
Gp4G hydrolase | P1,P4-Bis(5'-guanosyl) tetraphosphate + H2O -> 2 GDP + 2 H+ | cytosol | - | ETEC_0049 | -
GTP amine hydrolysis (spontaneous) | GTP + H2O + H+ -> Ammonium + XTP | cytosol | - | none (spontaneous) | -
Nucleoside-triphosphatase (XTP) | H2O + XTP -> H+ + Phosphate + XDP | cytosol | 3.6.1 | ETEC_4749 | -
Nucleoside triphosphate pyrophosphorylase (xtp) | H2O + XTP -> H+ + Diphosphate + Xanthosine 5'-phosphate | cytosol | 3.6.1.66, 3.6.1.- | ETEC_3144 | -
Guanylate cyclase | GTP -> 3',5'-Cyclic GMP + Diphosphate | cytosol | 4.6.1.2, 4.6.1.1 | - | -
3',5'-cyclic-nucleotide phosphodiesterase | 3',5'-Cyclic GMP + H2O -> GMP + H+ | cytosol | 3.1.4.35, 3.1.4.17 | ETEC_1559 | -
Nucleoside-diphosphate kinase (ATP:GDP) | ATP + GDP <-> ADP + GTP | cytosol | 2.7.4.6 | ETEC_0526 or ndk | -
Nucleoside-diphosphate kinase (ATP:UDP) | ATP + UDP <-> ADP + UTP | cytosol | 2.7.4.6 | ETEC_0526 or ndk | -
Nucleoside triphosphate pyrophosphorylase (utp) | H2O + UTP -> H+ + Diphosphate + UMP | cytosol | 3.6.1.8, 3.6.1.9 | ETEC_2973 | -
Ribonucleoside-triphosphate reductase (UTP) (flavodoxin) | 2 Flavodoxin reduced + 2 H+ + UTP -> DUTP + 2 Flavodoxin semi oxidized + H2O | cytosol | - | (ETEC_0701 and ETEC_4193 and ETEC_4586 and ETEC_4585) or (ETEC_3088 and ETEC_4193 and ETEC_4586 and ETEC_4585) or (ETEC_0701 and ETEC_4586) or (ETEC_3088 and ETEC_4586) | -
5'-nucleotidase (XMP) | H2O + Xanthosine 5'-phosphate -> Phosphate + Xanthosine | periplasm | 3.1.3.5 | ETEC_0532 or aphA | -
5'-nucleotidase (IMP) | H2O + IMP -> Inosine + Phosphate | periplasm | 3.1.3.5, 3.1.3.99 | ETEC_0532 or aphA | -
5'-nucleotidase (dIMP) (periplasm) | DIMP C10H12N4O7P + H2O -> Deoxyinosine + Phosphate | periplasm | - | ETEC_0532 or aphA | -
5'-nucleotidase (dUMP) | DUMP + H2O -> Deoxyuridine + Phosphate | periplasm | 3.1.3.5, 3.1.3.89 | ETEC_0532 or aphA | -
Nicotinate-nucleotide adenylyltransferase | ATP + H+ + Nicotinate D-ribonucleotide <-> Deamino-NAD+ + Diphosphate | cytosol | 2.7.7.18, 2.7.7.1 | ETEC_0667 | -
5'-nucleotidase (UMP) | H2O + UMP -> Phosphate + Uridine | periplasm | 3.1.3.5 | ETEC_0532 or aphA | -
5'-nucleotidase (dCMP) | DCMP + H2O -> Deoxycytidine + Phosphate | periplasm | 3.1.3.5, 3.1.3.89 | ETEC_0532 or aphA | -
5'-nucleotidase (CMP) | CMP + H2O -> Cytidine + Phosphate | cytosol | 3.1.3.5, 3.1.3.91 | ETEC_2935 | -
Cytidine deaminase | Cytidine + H2O + H+ -> Ammonium + Uridine | cytosol | 3.5.4.5 | ETEC_2278 | -
Cytidine kinase (GTP) | Cytidine + GTP -> CMP + GDP + H+ | cytosol | 2.7.1.48, 2.7.1.213 | ETEC_2209 | -
5'-nucleotidase (CMP) | CMP + H2O -> Cytidine + Phosphate | periplasm | 3.1.3.5, 3.1.3.91 | ETEC_0532 or aphA | -
5'-nucleotidase (dTMP) | DTMP + H2O -> Phosphate + Thymidine | periplasm | 3.1.3.35, 3.1.3.89, 3.1.3.5 | ETEC_0532 or aphA | -
5'-nucleotidase (dAMP) | DAMP + H2O -> Deoxyadenosine + Phosphate | periplasm | 3.1.3.5, 3.1.3.89 | ETEC_0532 or aphA | -
5'-nucleotidase (AMP) | AMP + H2O -> Adenosine + Phosphate | cytosol | 3.1.3.5 | ETEC_2935 | -
Adenosine kinase | Adenosine + ATP -> ADP + AMP + H+ | cytosol | 2.7.1.74, 2.7.1.20 | ETEC_0526 | -
Adenosine deaminase | Adenosine + H2O + H+ -> Inosine + Ammonium | cytosol | 3.5.4.4 | ETEC_1657 | -
5'-nucleotidase (AMP) | AMP + H2O -> Adenosine + Phosphate | periplasm | 3.1.3.5 | ETEC_0532 or aphA | -
5'-nucleotidase (dGMP) | DGMP + H2O -> Deoxyguanosine + Phosphate | periplasm | 3.1.3.5, 3.1.3.89 | ETEC_0532 or aphA | -
5'-nucleotidase (GMP) | GMP + H2O -> Guanosine + Phosphate | periplasm | 3.1.3.5 | ETEC_0532 or aphA | -
Nucleoside-triphosphatase (GTP) | GTP + H2O -> GDP + H+ + Phosphate | cytosol | 3.6.1.5, 3.6.5.5, 3.6.1.15, 3.6.5.3, 3.6.5.1, 3.6.5.2, 3.6.5.6, 3.6.5.4 | ETEC_4510 | -
Nucleoside-triphosphatase (GTP) (periplasm) | GTP + H2O -> GDP + H+ + Phosphate | periplasm | 3.6.1.5, 3.6.5.5, 3.6.1.15, 3.6.5.3, 3.6.5.1, 3.6.5.2, 3.6.5.6, 3.6.5.4 | ETEC_1049 | -
Nucleoside triphosphate pyrophosphorylase (gtp) | GTP + H2O -> GMP + H+ + Diphosphate | cytosol | 3.6.1.8, 3.6.1.-, 3.6.1.9 | ETEC_0097 or ETEC_2973 | -
Nucleoside triphosphate pyrophosphorylase (atp) | ATP + H2O -> AMP + H+ + Diphosphate | cytosol | 3.6.1.8, 3.6.1.9 | ETEC_2973 | -
Nucleoside triphosphate tripolyhydrolase | GTP + H2O -> Guanosine + Inorganic triphosphate | cytosol | - | ETEC_0156 | -
Ribonucleoside-diphosphate reductase (ADP) | ADP + Reduced thioredoxin -> DADP + H2O + Oxidized thioredoxin | cytosol | 1.17.4.1 | ((ETEC_2367 and ETEC_2368) and ETEC_2795) or ((ETEC_2367 and ETEC_2368) and ETEC_4063) | -
Deoxyadenylate kinase | ATP + DAMP <-> ADP + DADP | cytosol | 2.7.4.11, 2.7.4.13, 2.7.4.3 | ETEC_0526 | -
Nucleoside-diphosphate kinase (ATP:dADP) | ATP + DADP <-> ADP + DATP | cytosol | 2.7.4.6 | ETEC_0526 or ndk | -
DATP amine hydrolysis (spontaneous) | DATP + H2O + H+ -> DITP(4-) + Ammonium | cytosol | - | none (spontaneous) | -
Nucleoside-triphosphatase (dITP) | DITP(4-) + H2O -> DIDP; 2'-deoxyinosine-5'-diphosphate(3-) + H+ + Phosphate | cytosol | - | ETEC_4749 | -
Nucleoside triphosphate pyrophosphorylase (ditp) | DITP(4-) + H2O -> DIMP C10H12N4O7P + H+ + Diphosphate | cytosol | 3.6.1.66, 3.6.1.- | ETEC_3144 | -
5'-nucleotidase (dIMP) | DIMP C10H12N4O7P + H2O -> Deoxyinosine + Phosphate | cytosol | - | ETEC_2426 or ETEC_2935 | -
Nucleoside triphosphate pyrophosphorylase (datp) | DATP + H2O -> DAMP + H+ + Diphosphate | cytosol | 3.6.1.19, 3.6.1.9 | ETEC_2973 or ETEC_1898 | -
5'-nucleotidase (dAMP) | DAMP + H2O -> Deoxyadenosine + Phosphate | cytosol | 3.1.3.5, 3.1.3.89 | ETEC_2426 or ETEC_2935 | -
Deoxyadenosine deaminase | Deoxyadenosine + H2O + H+ -> Deoxyinosine + Ammonium | cytosol | 3.5.4.4 | ETEC_1657 | -
Ribonucleoside-diphosphate reductase (ADP) (glutaredoxin) | ADP + Glutaredoxin (reduced) -> DADP + Glutaredoxin (oxidized) + H2O | cytosol | - | (ETEC_1129 and (ETEC_2872 and ETEC_2873)) or (ETEC_3853 and (ETEC_2872 and ETEC_2873)) or (ETEC_1689 and (ETEC_2872 and ETEC_2873)) or (ETEC_0916 and (ETEC_2872 and ETEC_2873)) | -
Ribonucleoside-diphosphate reductase (GDP) | GDP + Reduced thioredoxin -> DGDP + H2O + Oxidized thioredoxin | cytosol | 1.17.4.1 | ((ETEC_2367 and ETEC_2368) and ETEC_4063) or ((ETEC_2367 and ETEC_2368) and ETEC_2795) | -
Deoxyguanylate kinase (dGMP:ATP) | ATP + DGMP <-> ADP + DGDP | cytosol | 2.7.4.13, 2.7.4.12, 2.7.4.8 | ETEC_3889 | -
Nucleoside-diphosphate kinase (ATP:dGDP) | ATP + DGDP <-> ADP + DGTP | cytosol | 2.7.4.6 | ETEC_0526 or ndk | -
Nucleoside triphosphate pyrophosphorylase (dgtp) | DGTP + H2O -> DGMP + H+ + Diphosphate | cytosol | 3.6.1.-, 3.6.1.19, 3.6.1.9 | ETEC_0097 or ETEC_2973 | -
5'-nucleotidase (dGMP) | DGMP + H2O -> Deoxyguanosine + Phosphate | cytosol | 3.1.3.5, 3.1.3.89 | ETEC_2426 or ETEC_2935 | -
Nucleoside triphosphate tripolyhydrolase | DGTP + H2O -> Deoxyguanosine + Inorganic triphosphate | cytosol | 3.1.5.1 | ETEC_0156 | -
Ribonucleoside-diphosphate reductase (GDP) (glutaredoxin) | GDP + Glutaredoxin (reduced) -> DGDP + Glutaredoxin (oxidized) + H2O | cytosol | - | (ETEC_0916 and (ETEC_2872 and ETEC_2873)) or (ETEC_3853 and (ETEC_2872 and ETEC_2873)) or (ETEC_1129 and (ETEC_2872 and ETEC_2873)) or (ETEC_1689 and (ETEC_2872 and ETEC_2873)) | -
Ribonucleoside-diphosphate reductase (UDP) | Reduced thioredoxin + UDP -> DUDP + H2O + Oxidized thioredoxin | cytosol | 1.17.4.1 | ((ETEC_2367 and ETEC_2368) and ETEC_4063) or ((ETEC_2367 and ETEC_2368) and ETEC_2795) | -
Ribonucleoside-diphosphate reductase (UDP) (glutaredoxin) | Glutaredoxin (reduced) + UDP -> DUDP + Glutaredoxin (oxidized) + H2O | cytosol | - | (ETEC_0916 and (ETEC_2872 and ETEC_2873)) or (ETEC_1129 and (ETEC_2872 and ETEC_2873)) or (ETEC_3853 and (ETEC_2872 and ETEC_2873)) or (ETEC_1689 and (ETEC_2872 and ETEC_2873)) | -
Ribonucleoside-triphosphate reductase (ATP) (flavodoxin) | ATP + 2 Flavodoxin reduced + 2 H+ -> DATP + 2 Flavodoxin semi oxidized + H2O | cytosol | - | (ETEC_0701 and ETEC_4193 and ETEC_4586 and ETEC_4585) or (ETEC_3088 and ETEC_4193 and ETEC_4586 and ETEC_4585) or (ETEC_0701 and ETEC_4586) or (ETEC_3088 and ETEC_4586) | -
Ribonucleoside-triphosphate reductase (GTP) (flavodoxin) | 2 Flavodoxin reduced + GTP + 2 H+ -> DGTP + 2 Flavodoxin semi oxidized + H2O | cytosol | - | (ETEC_0701 and ETEC_4193 and ETEC_4586 and ETEC_4585) or (ETEC_3088 and ETEC_4193 and ETEC_4586 and ETEC_4585) or (ETEC_0701 and ETEC_4586) or (ETEC_3088 and ETEC_4586) | -

Subsystem: Nucleotide Salvage Pathway